Glycine (made or released through SLC6A5+SHMT1)
Organism: Homo sapiens

Receptors in cell-cell communication lists:
1. GLRA1+GLRB: listed by CellPhoneDB v5; Signaling by Glycine; ligand-receptor
2. GLRA2 (Glycine receptor subunit alpha-2): listed by CellPhoneDB v5; Signaling by Glycine; ligand-receptor